Pathway figure: Inflammasome and pyroptosis in autoimmune liver diseases
Paper: Inflammasome and pyroptosis in autoimmune liver diseases. Jixuan Wang, et al. Front Immunol. 2023;14:1150879. PMC10030845, F2
Text mining of the figure suggests these Homo sapiens genes: NLRP3, IL1B, GSDMD

Caption: In ConA-induced mice, mtROS can activate the NLRP3 inflammasome. Activated caspase-1 cleaves GSDMD and releases an active GSDMD N-terminal domain, which forms pores in the cell membrane and triggers pyroptosis. Activated caspase-1 also cleaves pro-IL-1β to IL-1β. An rhil-1ra can eliminate mtROS, reduce NLRP3 inflammasome activation and pyroptosis, suppress the expression of IL-1β, and alleviate ConA-induced hepatitis. Dimethyl fumarate can reduce mitochondrial damage and the production of mtROS. It can also enhance the PKA signaling pathway and increase the phosphorylation of NLRP3 on Ser/Thr at PKA-specific sites, thereby inhibiting the activation of NLRP3 inflammasome. Bmsc-derived exosomes bind to the 3′UTR of the Nlrp3 mrna through exosomal miR-223, which interferes with protein translation and inhibits NLRP3 inflammasome activation, thereby reversing hepatocyte injury in the S100- or LPS/ATP-induced mouse AIH model.
